Organism: Pyrococcus furiosus (strain ATCC 43587 / DSM 3638 / JCM 8422 / Vc1)

Member: 3-phosphoshikimate 1-carboxyvinyltransferase, gene aroA (PF1699), UniProt Q8U0A0, EC 2.5.1.19
  3-phosphoshikimate + phosphoenolpyruvate => 5-O-(1-carboxyvinyl)-3-phosphoshikimate + phosphate [RHEA:21256]
  Location: Cytoplasm
  Function: Catalyzes the transfer of the enolpyruvyl moiety of phosphoenolpyruvate (PEP) to the 5-hydroxyl of shikimate-3-phosphate (S3P) to produce enolpyruvyl shikimate-3-phosphate and inorganic phosphate.
  Evidence for the pathway: by sequence model

Sub-pathway: chorismate from D-erythrose 4-phosphate and phosphoenolpyruvate
Step 2 of 7: 3-dehydroquinate synthase, gene aroB (PF1691), UniProt Q8U0A8, EC 4.2.3.4
  7-phospho-2-dehydro-3-deoxy-D-arabino-heptonate = 3-dehydroquinate + phosphate [RHEA:21968]
  Cofactors: NAD(+), Co(2+), Zn(2+)
  Location: Cytoplasm
  Evidence for the pathway: by sequence model
Step 3 of 7: 3-dehydroquinate dehydratase, gene aroD (PF1692), UniProt Q8U0A7, EC 4.2.1.10
  3-dehydroquinate = 3-dehydroshikimate + H2O [RHEA:21096]
  Evidence for the pathway: by sequence model
Step 4 of 7: Shikimate dehydrogenase (NADP(+)), gene aroE (PF1693), UniProt Q8U0A6, EC 1.1.1.25
  shikimate + NADP(+) = 3-dehydroshikimate + NADPH + H(+) [RHEA:17737]
  Function: Involved in the biosynthesis of the chorismate, which leads to the biosynthesis of aromatic amino acids. Catalyzes the reversible NADPH linked reduction of 3-dehydroshikimate (DHSA) to yield shikimate (SA).
  Evidence for the pathway: by sequence model
Step 5 of 7: Shikimate kinase, gene aroK (PF1694), UniProt Q8U0A5, EC 2.7.1.71
  shikimate + ATP = 3-phosphoshikimate + ADP + H(+) [RHEA:13121]
  Location: Cytoplasm
  Evidence for the pathway: by sequence model

Pathway: chorismate biosynthesis (metabolic intermediate biosynthesis) in Pyrococcus furiosus (strain ATCC 43587 / DSM 3638 / JCM 8422 / Vc1).
